EC 2.7.11.10: IkappaB kinase (BRENDA) (part 2 of 7)

Sakurai, H.; Suzuki, S.; Kawasaki, N.; Nakano, H.; Okazaki, T.; Chino, A.; Doi, T.; Saiki, I. Tumor necrosis factor-alpha-induced IKK phosphorylation of NF-kappaB p65 on serine 536 is mediated through the TRAF2, TRAF5, and TAK1 signaling pathway (2003), J. Biol. Chem., 278, 36916-36923.
Organisms: Homo sapiens
Natural substrates and products: ATP + [IkappaB protein] -> ADP + [IkappaB phosphoprotein]; ATP + [NFkappaB subunit p56] -> ADP + [NFkappaB subunit p56]phosphate; IKK activates and regulates NFkappaB important in intracellular signalling, overview
Substrates and products: ATP + [NFkappaB subunit p56] -> ADP + [NFkappaB subunit p56]phosphate (phosphorylation at serine residues, especially at S536, in the cytoplasm prior to NFkappaB p56 translocation to the nucleus)
Cofactors: ATP
Metals and ions: Mg2+
Activators (+): TNFalpha, TGF-beta-activated kinase 1 TAK1, IKKalpha subunit and IKKbeta subunit induce IKK phosphorylation activity, overview
Inhibitors (-): Bay 11-7082
Localisation: cytoplasm
Source tissue: HEK-293 cell; HeLa cell; JURKAT cell; RAW-264.7 cell
Variants: K44M (site-directed mutagenesis, inactive IKKalpha mutant); K44M (site-directed mutagenesis, inactive IKKbeta mutant)
pH optimum: 7.6 (assay at)
Temperature optimum: 30 °C (assay at)
Cloning: expression of mutant IKKbeta and IKKalpha in HeLa cells and in HEK293 cells, expression of His-tagged IKKbeta in Spodoptera frugiperda Sf21 cells via baculovirus infection
Purification: recombinant His-tagged IKKbeta from Sf21 insect cells by nickel affinity chromatography
Names used: IKKbeta

Tang, E.D.; Wang, C.Y.; Xiong, Y.; Guan, K.L. A role for NF-kappaB essential modifier/IkappaB kinase-gamma (NEMO/IKKgamma) ubiquitination in the activation of the IkappaB kinase complex by tumor necrosis factor-alpha (2003), J. Biol. Chem., 278, 37297-37305.
Organisms: Homo sapiens
Natural substrates and products: ATP + [GST-IkappaB protein] -> ADP + [GST-IkappaB phosphoprotein]; defective ubiquination of the NF-kappaB essential modifier/IkappaB kinase-gamma complex leads to impaired cellular NFkappaB signalling and hypohidrotic ectodermal dysplasia with immunodeficiency HED-ID
Cofactors: ATP
Metals and ions: Mg2+
Activators (+): IKK is induced by TNFalpha; NEMO (i.e. NF-kappaB essential modifier, complexing with IkappaB kinase-gamma and ubiquination, involving the zinc finger of NEMO and c-IAP1, are required for activation of the IkappaB kinase complex by inflammatory stimuli such as tumor necrosis factor TNFalpha)
Source tissue: HEK-293T cell; HeLa cell
pH optimum: 7.5 (assay at)
Temperature optimum: 30 °C (assay at)
Names used: IkappaB kinase complex

Verma, U.N.; Yamamoto, Y.; Prajapati, S.; Gaynor, R.B. Nuclear role of IkappaB kinase-gamma/NF-kappaB essential modulator (IKK gamma/NEMO) in NF-kappaB-dependent gene expression (2004), J. Biol. Chem., 279, 3509-3515.
Organisms: Homo sapiens
Natural substrates and products: ATP + [GST-IkappaBalpha protein] -> ADP + [GST-IkappaBalpha phosphoprotein]; ATP + [histone H3 protein] -> ADP + [histone H3 phosphoprotein]; the IKK complex is responsible for NFkappaB regulation
Cofactors: ATP
Activators (+): IKK induction by cytokines, transcriptional activation by CREB-binding protein, i.e. CBP, after N-terminally binding to NEMO, which competes with IKKalpha and p65; NEMO (i.e. NF-kappaB essential modifier, complexing with IkappaB kinase-gamma, regulates cytokine-induced IKK complex activity, NEMO/IKKgamma is shuttling between cytoplasm and nucleus, and binds CBP, being ininvolved in NFkappaB regulation)
Inhibitors (-): CREB-binding protein-bound NEMO/IKKgamma inhibits IKKalpha and p65 transcriptional activities
Localisation: cytoplasm (IKK complex, NEMO/IKKgamma is shuttling between cytoplasm and nucleus); nucleus (NEMO/IKKgamma is shuttling between cytoplasm and nucleus)
Source tissue: HeLa cell
Subunits: the IKK complex consists of 3 subunits: catalytic IKKalpha and IKKbeta, and noncatalytic, regulatory NEMO/IKKgamma
Cloning: coexpression of Myc-tagged NEMO/IKKgamma, FLAG-tagged p65, and HA-tagged or GST-tagged CREB-binding protein in 293T cells or in mouse embryonic fibroblasts MEF cell line
Names used: IKK complex

Lebowitz, J.; Edinger, R.S.; An, B.; Perry, C.J.; Onate, S.; Kleyman, T.R.; Johnson, J.P. IkappaB kinase-beta (IKKbeta) modulation of epithelial sodium channel activity (2004), J. Biol. Chem., 279, 41985-41990.
Organisms: Mus musculus
Natural substrates and products: IKKbeta is required for activation of NFkappaB, IKKbeta induces expression of epithelial sodium channel alphabetagamma-ENaC in cell surfaces
Activators (+): aldosterone regulates IKKbeta activity by enzyme induction
Source tissue: epithelium; mpkCCDc14 cell (immortal mpkCCDc14 cell line, derived from transgenic mice)
Variants: K44A (inactive IKKbeta mutant)
Cloning: expression of IKKbeta in the yeast two-hybrid system, interaction with epithelial sodium channel alphabetagamma-ENaC, coexpression of IKKbeta and alphabeta-FLAG-gamma-ENaC in Xenopus laevis oocytes increases amilorid-sensitive current
Names used: IKKbeta

Takada, Y.; Kobayashi, Y.; Aggarwal, B.B. Evodiamine abolishes constitutive and inducible NF-kB activation by inhibiting IkBalpha kinase Activation, Thereby Suppressing NF-kB-regulated antiapoptotic and metastatic gene expression, up-regulating apoptosis, and inhibiting invasion (2005), J. Biol. Chem., 280, 17203-17212.
Organisms: Homo sapiens
Natural substrates and products: ATP + [IkappaBalpha protein] -> ADP + [IkappaBalpha phosphoprotein]; IKK activates NF-kappaB through action of TNFalpha playing an important role in subsequent signaling pathways involved in e.g. apoptosis/cell survival, cell proliferation, and inflammation
Cofactors: ATP
Metals and ions: Mg2+
Inhibitors (-): evodiamine (alkaloid extracted from Evodia rutaecarpa fruits exhibiting antiproliferative, antimetastatic, and apoptotic activities, inhibits IKKalpha activity, suppresses IKKalpha phosphorylation and degradation, and specifically blocks NF-kappaB activation by IKK and other agents, translocation, and activity, overview); evodiamine analogue rutaecarpine does not inhibit IKK and NF-kappaB activation
Localisation: cytoplasm
Source tissue: HEK-293 cell (embryonic kidney cell line); JURKAT cell (T-cell lymphoma cell line); KBM-5 cell (myeloid leukemia cell line); NCI-H1299 cell (lung adenocarcinoma cell line); U-266 cell (multiple myeloma cell line)
pH optimum: 7.4 (assay at)
Temperature optimum: 30 °C (assay at)
Names used: IkappaBalpha kinase; IkappaBbeta kinase

Carter, R.S.; Pennington, K.N.; Arrate, P.; Oltz, E.M.; Ballard, D.W. Site-specific monoubiquitination of IkappaB kinase IKKbeta regulates its phosphorylation and persistent activation (2005), J. Biol. Chem., 280, 43272-43279.
Organisms: Homo sapiens
Natural substrates and products: ATP + [IkappaBbeta protein] -> ADP + [IkappaBbeta phosphoprotein]; IKKbeta regulates the translocation of NF-kappaB from cytoplasm to nucleus earmarking the transcription factor for polyubiquitination and proteasome-mediated degradation, the cytokine TNFalpha-induced T-loop-phosphorylated IKKbeta becomes monoubiquitinated at Lyk163 proximal to the T-loop, mechanism of post-translational crosstalk, overview
Substrates and products: ATP + [GST-IkappaBalpha1-54 protein] -> ADP + [GST-IkappaBalpha1-54 phosphoprotein]; TNF-R1-activated IKKbeta phosphorylates IKKgamma and IKKalpha, autophosphorylation patterns involving K163 of IKKbeta, regulation, overview
Cofactors: ATP
Activators (+): IKKgamma phosphorylation by IKKbeta is induced by the cytokine TNF-R1, IKKbeta is recruited to the cytoplasmic tail of TNF-R1 by adaptor proteins, such as RIP; NEMO (i.e. NF-kappaB essential modifier, complexing with IkappaB kinase-gamma); Tax (viral oncoprotein, activates by direct binding, involved in ubiquitination and phosphorylation)
Localisation: cytoplasm
Post-translational modification: phosphoprotein (IKKbeta is phosphorylated at the T loop residues Ser171 and Ser181, chronic phosphorylation leads to attachment of one ubiquitin molecule at nearby Lys163, which in turn modulates the phosphorylation status at select C-terminal serines)
Variants: K106R (site-directed mutagenesis, ubiquitination and phosphorylation of the mutant is unaltered compared to the wild-type IKKbeta); K147R (site-directed mutagenesis, reduced monoubiquitination of IKKbeta mutant); K163R (site-directed mutagenesis, monoubiquitination-defective mutant of IKKbeta retaining kinase activity in Tax-expressing cells); K171R (site-directed mutagenesis, ubiquitination and phosphorylation of the mutant is unaltered compared to the wild-type IKKbeta); K18R (site-directed mutagenesis, ubiquitination and phosphorylation of the mutant is unaltered compared to the wild-type IKKbeta); K198R (site-directed mutagenesis, ubiquitination and phosphorylation of the mutant is unaltered compared to the wild-type IKKbeta); K234R (site-directed mutagenesis, ubiquitination and phosphorylation of the mutant is unaltered compared to the wild-type IKKbeta); K238R (site-directed mutagenesis, monoubiquitination-defective mutant of IKKbeta); K254R (site-directed mutagenesis, ubiquitination and phosphorylation of the mutant is unaltered compared to the wild-type IKKbeta); K275R (site-directed mutagenesis, ubiquitination and phosphorylation of the mutant is unaltered compared to the wild-type IKKbeta); K44R (site-directed mutagenesis, monoubiquitination-defective mutant of IKKbeta)
Subunits: IKKbeta contains a leucine zipper, a T-loop, and a HLH domain important for phosphorylation and ubiquitination, the IKK complex consists of 3 subunits: catalytic IKKalpha and IKKbeta, and noncatalytic, regulatory NEMO/IKKgamma
Cloning: coexpression of FLAG-atgged wild-type and mutant IKKbeta proteins with T7-tagged IKKgamma and HA-tagged ubiquitin in 293T cells
Names used: IKKbeta

Wang, L.C.; Okitsu, C.Y.; Zandi, E. Tumor necrosis factor alpha-dependent drug resistance to purine and pyrimidine analogues in human colon tumor cells mediated through IKK (2005), J. Biol. Chem., 280, 7634-7644.
Organisms: Homo sapiens
Natural substrates and products: IKK activates TNFalpha-dependent signaling pathways inducing 5-fluoro-2'-deoxyuridine drug resistance in different cell lines, overview
Substrates and products: ATP + [GST-IkappaBalpha1-54 protein] -> ADP + [GST-IkappaBalpha1-54 phosphoprotein]
Cofactors: ATP
Metals and ions: Mg2+
Inhibitors (-): PS1145 (inhibits IKK, blocks TNFalpha activation by IKK in vivo)
Source tissue: Colo-201 cell (colon cancer cell line); Colo-320 cell (colon cancer cell line)
pH optimum: 7.5 (assay at)
Temperature optimum: 30 °C (assay at)
Application: medicine (IKK activates TNFalpha-dependent signaling pathways inducing drug resistance, e.g. increasing cell survival in anti-cancer treatment with 5-fluoro-2'-deoxyuridine, overview)
Names used: IKK

Molestina, R.E.; Sinai, A.P. Host and parasite-derived IKK activities direct distinct temporal phases of NF-kappaB activation and target gene expression following Toxoplasma gondii infection (2005), J. Cell Sci., 118, 5785-5796.
Organisms: Mus musculus, Toxoplasma gondii
Protein: RH strain in mouse embryonic fibroblast host MEF cells, wild-type and IKKalpha- or IKKbeta-deficient host cells [Toxoplasma gondii]
Natural substrates and products: ATP + [IkappaB protein] -> ADP + [IkappaB phosphoprotein] (parasite IKKalpha, localized in parasitophorous vacuole membrane, activates mouse' intracellular NF-kappaB in early infection stage resulting in NF-kappaB nuclear translocation and subsequent gene expression independently from the host IKK complex) [Toxoplasma gondii]; ATP + [IkappaB protein] -> ADP + [IkappaB phosphoprotein] (required for activation of NF-kappaB resulting in activation of signalling pathways) [Mus musculus]; parasite Toxoplasma gondii IKKalpha, localized in parasitophorous vacuole membrane, activates the host intracellular NF-kappaB in early infection stage resulting in NF-kappaB nuclear translocation and subsequent gene expression independently from the host IKK complex [Mus musculus]
Substrates and products: ATP + [IkappaB protein] -> ADP + [IkappaB phosphoprotein] [Mus musculus, Toxoplasma gondii]
Cofactors: ATP [Mus musculus, Toxoplasma gondii]
KM: kinetics of IkappaB phosphorylation by parasite IKK, host NF-kappaB activation reveals a biphasic, hierarchical, and temporally regulated response [Toxoplasma gondii]
Localisation: cytoplasm [Mus musculus]; vacuolar membrane (parasitophorous, PVM) [Toxoplasma gondii]
Source tissue: MEF cell (wild-type and IKKalpha- or IKKbeta-deficient embryonic fibroblast cell line infected with parasite Toxoplasma gondii, RH strain) [Mus musculus]
Names used: IKK [Mus musculus, Toxoplasma gondii]; IKK complex [Toxoplasma gondii]

Luo, J.L.; Kamata, H.; Karin, M. IKK/NF-kappaB signaling: balancing life and death - a new approach to cancer therapy (2005), J. Clin. Invest., 115, 2625-2632.
Organisms: Homo sapiens, Mus musculus
Natural substrates and products: ATP + [IkappaB protein] -> ADP + [IkappaB phosphoprotein] [Mus musculus, Homo sapiens]; IKK activates NF-kappaB which initiates signaling pathways that play critical roles in a variety of physiological and pathological processes, e.g. promotion of cell survival inducing production of apoptosis inhibitors in normal and cancer cells, pathways overview, IKK/NF-kappaB links inflammation to cancer, regulation of IKK, overview [Mus musculus, Homo sapiens]
Cofactors: ATP [Mus musculus, Homo sapiens]
Activators (+): TNFalpha (and other cytokines, activation of IKK activating NF-kappaB) [Mus musculus, Homo sapiens]
Inhibitors (-): Acetylsalicylic acid (nonspecific for IKK, anti-inflammatory) [Homo sapiens, Mus musculus]; arsenic trioxide (nonspecific for IKK, acts on a cystein ersidue in the activation loop) [Homo sapiens, Mus musculus]; AS602868 (IKKbeta inhibitor) [Homo sapiens, Mus musculus]; cyclopentenone prostaglandins (nonspecific for IKK, anti-inflammatory) [Homo sapiens, Mus musculus]; sulfasalazine (nonspecific for IKK, anti-inflammatory) [Homo sapiens, Mus musculus]; sulindac sulfide (nonspecific for IKK, anti-inflammatory) [Homo sapiens, Mus musculus]; trans-resveratrol (nonspecific for IKK, anti-inflammatory) [Homo sapiens, Mus musculus]
Localisation: cytoplasm [Mus musculus, Homo sapiens]
Source tissue: epidermis [Homo sapiens]; hepatocyte [Mus musculus]; hepatoma cell [Mus musculus]; JURKAT cell [Homo sapiens]; keratinocyte (epidermal) [Homo sapiens]; squamous cell carcinoma cell [Mus musculus]
Variants: construction of IKK knockout mice as a model system for drug development [Mus musculus]
Subunits: the IKK complex consists of 3 subunits: catalytic IKKalpha and IKKbeta, and noncatalytic, regulatory NEMO/IKKgamma [Mus musculus, Homo sapiens]
Application: medicine (inhibition of IKK-driven NF-kappaB activation offers a strategy for treatment of different malignancies and can convert inflammation-induced tumor growth to inflammation-induced tumor regression) [Homo sapiens]; pharmacology (IKKbeta/NF-kappaB inhibitors can be useful adjuvants for conventional chemotherapeutic drugs, ionizing radiation, or tumoricidal cytokines, e.g. IFNs or TRAIL) [Homo sapiens]
Names used: IKK [Mus musculus, Homo sapiens]

Ruocco, M.G.; Maeda, S.; Park, J.M.; Lawrence, T.; Hsu, L.C.; Cao, Y.; Schett, G.; Wagner, E.F.; Karin, M. IkappaB kinase IKKbeta, but not IKKalpha, is a critical mediator of osteoclast survival and is required for inflammation-induced bone loss (2005), J. Exp. Med., 201, 1677-1687.
Organisms: Mus musculus
Natural substrates and products: IKK is involved in NF-kappaB activation, IkappaB kinase IKKbeta, but not IKKalpha, is a critical mediator of NF-kappaB-dependent osteoclast survival preventing TNFalpha-induced cell death, and is required for formation of fully functional bone-resorbing osteoclasts and for inflammation-induced bone loss
Localisation: cytoplasm
Source tissue: bone; hematopoietic cell; osteoblast; osteoclast
Variants: construction of IKKalpha-deficient and of IKKbeta-deficient mice and BM cell mutants, the mutants show defective osteoclastogenesis, wild-type osteoblasts can rescue osteoclastogenesis in IKKalpha- and IKKbeta-defective mutant BM cells, exogenic TNFalpha can rescue only IKKalpha-deficient mutants, TNFR1 can rescue IKKbeta-deficient osteoclast progenitors, but not prevent TNFalpha-induced apoptosis, overview
Subunits: the IKK complex consists of 3 subunits: catalytic IKKalpha and IKKbeta, and noncatalytic NEMO/IKKgamma, complexes of IKKalpha and IKKgamma or IKKalpha homodimers are not stable
Names used: IKK

Piccolella, E.; Spadaro, F.; Ramoni, C.; Marinari, B.; Costanzo, A.; Levrero, M.; Thomson, L.; Abraham, R.T.; Tuosto, L. Vav-1 and the IKKalpha subunit of IkappaB kinase functionally associate to induce NF-kappaB activation in response to CD28 engagement (2003), J. Immunol., 170, 2895-2903.
Organisms: Homo sapiens
Natural substrates and products: additional information; comment, then products: Vav-1 and IKKalpha subunit of IkappaB kinase functionally associate to induce NFkappaB activation in response to CD28 engagement (not stated)
Substrates and products: Vav-1 and IKKalpha subunit of IkappaB kinase functionally associate to induce NFkappaB activation in response to CD28 engagement; products: (not stated)
Activators (+): CD28 activates Vav-1/IKKalpha and subsequently NFkappaB, meditated by Vav-1; Vav-1 cytoplasmic proto-oncogene, constitutively associates with IKKalpha in Jurkat and primary CD4+ cells
Localisation: membrane in T-cells
Source tissue: JURKAT cell; peripheral blood mononuclear cell CD4+; T-cell; T-lymphocyte; thymocyte
Variants: L605R/F606P IKKalpha mutant, defective in HLH domains, unable to bind wild-type Vav-1
Cloning: transient expression of HA-tagged IKKalpha, IKKbeta, and IKKalpha mutant L605R/F606P in Jurkat cells, transient coexpression of myc-tagged Vav-1 and IKKalpha in Jurkat cells
Names used: IKK

Li, Z.W.; Omori, S.A.; Labuda, T.; Karin, M.; Rickert, R.C. IKKbeta is required for peripheral B cell survival and proliferation (2003), J. Immunol., 170, 4630-4637.
Organisms: Mus musculus
Protein: C57BL/6 wild-type mice or murine strains deficient in either subunits IKKalpha, IKKbeta, or IKKgamma, overview
Natural substrates and products: IKKbeta is required for regulation of NFkappaB activity and peripheral B cell survival and proliferation
Source tissue: B-cell (peripheral); B-lymphocyte (peripheral)
Variants: IKKbeta-deficient B-cells are impaired in mitogenic responses to lipopolysaccharides, anti-CD40, and anti-IgM, and show high reduction of all peripheral B-cell subsets due to associated defects in cell survival
Subunits: the IKK complex consists of 3 subunits: catalytic IKKalpha and IKKbeta, and regulatory IKKgamma
Names used: IKK complex

Yang, F.; Tang, E.; Guan, K.; Wang, C.Y. IKKbeta plays an essential role in the phosphorylation of RelA/p65 on serine 536 induced by lipopolysaccharide (2003), J. Immunol., 170, 5630-5635.
Organisms: Mus musculus
Natural substrates and products: ATP + [IkappaB protein] -> ADP + [IkappaB phosphoprotein]; ATP + [RelA/p65 protein] -> ADP + [RelA/p65 phosphoprotein]
Substrates and products: ATP + [IkappaBalpha protein] -> ADP + [IkappaBalpha phosphoprotein] (phosphorylation on Ser32 and Ser36); ATP + [RelA/p65 protein] -> ADP + [RelA/p65 phosphoprotein] (phosphorylation on Ser536 of the transactivation domain, dependent on lipopolysaccharide-induction, but not on Akt or p65)
Cofactors: ATP
Activators (+): lipopolysaccharides from Escherichia coli induce enzyme activity versus RelA/p65 and NFkappaB activation in vivo, induction is not inhibited by LY294002, overview
Localisation: cytoplasm
Source tissue: embryo; fibroblast; macrophage; MEF cell; monocyte; RAW-264.7 cell
Names used: IKK

Tegeder, I.; Niederberger, E.; Schmidt, R.; Kunz, S.; Guehring, H.; Ritzeler, O.; Michaelis, M.; Geisslinger, G. Specific inhibition of IkB kinase reduces hyperalgesia in inflammatory and neuropathic pain models in rats (2004), J. Neurosci., 24, 1637-1645.
Organisms: Homo sapiens
Natural substrates and products: ATP + [IkappaB protein] -> ADP + [IkappaB phosphoprotein]; enzyme is responsible for NFkappaB activation, specific inhibition of IkB kinase reduces hyperalgesia in inflammatory and neuropathic pain models in male Sprague-Dawley rats
Substrates and products: ATP + [IkappaB protein] -> ADP + [IkappaB phosphoprotein] (the enzyme is also active with a peptide derived from IkappaB protein spanning Ser32 and Ser36 which are phosphorylated)
Cofactors: ATP
Metals and ions: Mg2+
Inhibitors (-): S1627 (specific for the IKK complex, inhibits purified IKK in vitro with IC50 of 0.02 mM, inhibits IKK and NFkappaB nuclear translocation in vivo in umbilical vein endothelial cells and in rats, overview)
IC50: 0.02 mM for S1627 (specific for the IKK complex, inhibits purified IKK in vitro with IC50 of 0.02 mM, inhibits IKK and NFkappaB nuclear translocation in vivo in umbilical vein endothelial cells and in rats, overview)
Localisation: cytosol; nucleus
Source tissue: endothelial cell (from umbilical vein); HeLa-S3 cell; umbilical vein
pH optimum: 7.5 (assay at)
Temperature optimum: 25 °C (assay at)
Purification: native IkappaBalpha kinase from HeLa S3 cells by ammonium sulfate fractionation, ultrafiltration, and gel filtration
Names used: IKK

Yoon, J.W.; Kang, J.K.; Lee, K.R.; Lee, H.W.; Han, J.W.; Seo, D.W.; Kim, Y.K. beta-Carboline alkaloid suppresses NF-kappaB transcriptional activity through inhibition of IKK signaling pathway (2005), J. Toxicol. Environ. Health, 68, 2005-2017.
Organisms: Mus musculus
Natural substrates and products: ATP + [IkappaB protein] -> ADP + [IkappaB phosphoprotein] (inhibition and degradation of IkappaB, an inhibitor of NF-kappaB retaining it in the cytoplasm, phosphorylation of IkappaB marks the protein for ubiquitination followed by degradation, activated NF-kappaB is translocated to the nucleus initiating signalling pathways, regulation mechanism, overview)
Substrates and products: ATP + [GST-IkappaBbeta protein] -> ADP + [GST-IkappaBbeta phosphoprotein]; ATP + [IkappaB protein] -> ADP + [IkappaB phosphoprotein]
Cofactors: ATP
Metals and ions: Mg2+
Inhibitors (-): 4,8-dimethoxy-1-vinyl-beta-carboline (i.e. beta-carboline alkaloid C-1, isolated from Melia azedarach var. japonica, inhibits IKK activity by reduction of IKK phosphorylation and degradation, and activation and nuclear translocation of NF-kappaB and subsequent signalling pathways)
Localisation: cytoplasm
Source tissue: RAW-264.7 cell (monocyte/macrophage cell line)
pH optimum: 8 (assay at)
Temperature optimum: 30 °C (assay at)
Names used: IKK

Caposio, P.; Dreano, M.; Garotta, G.; Gribaudo, G.; Landolfo, S. Human cytomegalovirus stimulates cellular IKK2 activity and requires the enzyme for productive replication (2004), J. Virol., 78, 3190-3195.
Organisms: Homo sapiens
Natural substrates and products: infection and genome insertion of human cytomegalovirus induces expression of the catalytic subunit IKK2 in the host cell which is required for viral induction of NF-kappaB activation and involved in viral replication and lytic cycle
Activators (+): infection and genome insertion of human cytomegalovirus induces expression of the catalytic subunit IKK2 in the host cell which is required for viral induction of NF-kappaB activation and involved in viral replication and lytic cycle
Inhibitors (-): AS602868
Variants: K44A (site-directed mutagenesis of subunit IKK2, catalytically inactive mutant and no NF-kappaB stimulation in infected cells in vivo)
Subunits: subunits IKK1 and IKK2
Cloning: transient expression of wild-type and mutant FLAG-tagged IKK2 in HELF cells
Names used: IKK

Tegethoff, S.; Behlke, J.; Scheidereit, C. Tetrameric oligomerization of IkappaB kinase gamma (IKKgamma) is obligatory for IKK complex activity and NF-kappaB activation (2003), Mol. Cell. Biol., 23, 2029-2041.
Organisms: Homo sapiens
Natural substrates and products: ATP + [IkappaB protein] -> ADP + [IkappaB phosphoprotein]
Cofactors: ATP
Metals and ions: Mg2+
Source tissue: HeLa cell
Variants: construction of IKKgamma peptide fragements and sequence deletion mutants for determination of intermolecular interaction of IKKgamma required for 2-step tetramerization, overview
Subunits: 2-step tetrameric oligomerization of IKKgamma, mediated by C-terminal coiled-coil domains, is obligatory for IKK complex phosphorylation activity and NF-kappaB activation in vivo, the IKK complex consists of 3 subunits: catalytic IKKalpha and IKKbeta, and noncatalytic IKKgamma, which bind to each other independently of IKKgamma oligomerization status, overview
pH optimum: 7.5 (assay at)
Temperature optimum: 37 °C (assay at)
Cloning: coexpression of HA-tagged IKKbeta and GST-fusion IKKgamma in 293 cells, expression of GST-fusion or His-tagged IKKgamma protein in Escherichia coli strain BL21
Purification: recombinant GST-fusion IKKgamma protein from Escherichia coli strain BL21 by glutathione affinity and anion exchange chromatography, and gel filtration, recombinant His-tagged IKKgamma protein from Escherichia coli strain BL21 by nickel affinity chromatography
Names used: IKK complex

Fitzgerald, K.A.; McWhirter, S.M.; Faia, K.L.; Rowe, D.C.; Latz, E.; Golenbock, D.T.; Coyle, A.J.; Liao, S.M.; Maniatis, T. IKKepsilon and TBK1 are essential components of the IRF3 signaling pathway (2003), Nat. Immunol., 4, 491-496.
Organisms: Homo sapiens
Protein: IKKepsilon is a noncanonical IkappaB kinase homologue
Natural substrates and products: the noncanonical IkappaB kinase homologue IKKepsilon, beneath TANK-binding kinase-1 TBK-1, is required for activation of transcription factor NFkappaB and of interferon regulatory factor 3 IRF3, regulation and interaction, overview
Variants: IKKepsilon and TBK1 interference RNA blocks IRF3 activation
Cloning: transient coexpression of IKKepsilon, IRF3, and TBK1 or IKKbeta in 293T cells, transient coexpression of IFN-beta or ISRE reporter genes and IKKepsilon or TBK1 in HEK293 cells with or without FLAG or GFP tag
Names used: IKKepsilon

Chen, L.W.; Egan, L.; Li, Z.W.; Greten, F.R.; Kagnoff, M.F.; Karin, M. The two faces of IKK and NF-kappaB inhibition: prevention of systemic inflammation but increased local injury following intestinal ischemia-reperfusion (2003), Nat. Med., 9, 575-581.
Organisms: Mus musculus, Mus musculus C57/BL6J
Protein: C57BI/6J mice [Mus musculus, Mus musculus C57/BL6J]
Natural substrates and products: activation of NFkappaB by the catalytic subunit IKKbeta is required for signaling via the NFkappaB pathway in acute and systemic inflammation and for tissue protection [Mus musculus, Mus musculus C57/BL6J]
Activators (+): type 1 TNFalpha induces the enzyme activity [Mus musculus]
Source tissue: enterocyte [Mus musculus]; intestinal mucosa [Mus musculus]
Variants: disruption of the gene encoding IKKbeta leads to apoptotic tissue damage, e.g. in mucosa, and prevention of systemic inflammatory response, which results in the multiple organ dysfunction syndrome MODS [Mus musculus]
Names used: IKK [Mus musculus]

Gross, S.; Piwnica-Worms, D. Real-time imaging of ligand-induced IKK activation in intact cells and in living mice (2005), Nat. Methods, 2, 607-614.
Organisms: Mus musculus
Natural substrates and products: ATP + [IkappaB protein] -> ADP + [IkappaB phosphoprotein] (phosphorylation of IkappaB results in its proteolytic degradation); IKK is required for activation of NF-kappaB and subsequent signalling pathways
Substrates and products: ATP + [IkappaB protein] -> ADP + [IkappaB phosphoprotein]
Specific activity: development of real-time imaging for continous enzyme detection and kinetics in intact cells and living mice utilizing a recombinant IkappaBalpha-firefly luciferase reporter construct
Application: analysis (development of real-time imaging for continous enzyme detection and kinetics in intact cells and living mice utilizing a recombinant IkappaBalpha-firefly luciferase reporter construct, system can be used for determination of kinetics/pharmacodynamics of potential selective inhibitors, and for investigations of NF-kappaB signalling pathway activation)
Names used: IKK

Yamamoto, Y.; Verma, U.N.; Prajapati, S.; Kwak, Y.T.; Gaynor, R.B. Histone H3 phosphorylation by IKK-alpha is critical for cytokine-induced gene expression (2003), Nature, 423, 655-659.
Organisms: Homo sapiens, Mus musculus
Protein: IKK-alpha and IKK-beta [Homo sapiens, Mus musculus]
Natural substrates and products: ATP + [histone H3 protein] -> ADP + [histone H3 phosphoprotein] (histone H3 phosphorylation by IKK-alpha is critical for cytokine-induced gene expression) [Mus musculus, Homo sapiens]; ATP + [IkappaB protein] -> ADP + [IkappaB phosphoprotein] [Mus musculus, Homo sapiens]
Substrates and products: ATP + [histone H3 protein] -> ADP + [histone H3 phosphoprotein] [Homo sapiens]; ATP + [histone H3 protein] -> ADP + [histone H3 phosphoprotein] (phosphorylation at Ser10 by IKK-alpha) [Mus musculus]
Cofactors: ATP [Mus musculus, Homo sapiens]
Activators (+): cytokine-induced activation of IKK, e.g. by TNFalpha, required for NFkappaB activation, leads to rapid degradation of IkappaB [Homo sapiens]; TNF-alpha induced association of IKK-alpha with p65 and CBP [Mus musculus]; TNFalpha (activates histone H3 phosphorylation activity, TNFalpha-induced activation of IKK-beta but not IKK-alpha leads to rapid NFkappaB activation and subsequent degradation of IkappaB) [Mus musculus]
Localisation: cytoplasm (IKK-beta and IKK-alpha) [Mus musculus, Homo sapiens]; nucleus (IKK-alpha) [Mus musculus, Homo sapiens]
Source tissue: embryo [Mus musculus]; fibroblast (embryonic) [Mus musculus]; HeLa cell [Homo sapiens]
Cloning: expression of Myc-tagged IKK-alpha or IKK-beta in embryonic fibroblasts MEF cell line [Mus musculus]; expression of Myc-tagged IKK-alpha or IKK-beta in mouse embryonic fibroblasts MEF cell line [Homo sapiens]
Names used: IKK [Mus musculus, Homo sapiens]

Lawrence, T.; Bebien, M.; Liu, G.Y.; Nizet, V.; Karin, M. IKKalpha limits macrophage NF-kappaB activation and contributes to the resolution of inflammation (2005), Nature, 434, 1138-1143.
Organisms: Mus musculus
Protein: wild-type and IKKalpha- mice
Natural substrates and products: subunit IKKbeta controls the activation of NF-kappaB, important in inflammation, IKKalpha plays a role in lyphoid organogenesis and suppresses NF-kappaB activity by accelerating both the turnover of the NFkappaB subunits RelA and c-Rel, and their removal from pro-inflammatory gene promoters, inactivation of IKKalpha enhances inflammation and bacterial clearance in mice, overview
Substrates and products: ATP + [IkappaBalpha protein] -> ADP + [IkappaBalpha phosphoprotein] (IKKbeta-dependent phosphorylation and subsequent ubiquitin-dependent proteolytic degradation of IKKalpha, the 2 subunits have opposing function in NF-kappaB metabolism, overview)
Localisation: cytoplasm
Source tissue: macrophage (alveolar and peritoneal); MEF cell (embryonic fibroblast cell line, from wild-type and IKKalpha- mice)
Subunits: the IKK complex consists of 3 subunits: catalytic IKKalpha and IKKbeta, and noncatalytic NEMO/IKKgamma
Names used: IKK; IKK complex

Werner, S.L.; Barken, D.; Hoffmann, A. Stimulus specificity of gene expression programs determined by temporal control of IKK activity (2005), Science, 309, 1857-1861.
Organisms: Mus musculus
Natural substrates and products: ATP + [IkappaB protein] -> ADP + [IkappaB phosphoprotein] (inhibitor substrate is bound to NF-kappaB); IKK is responsible for NF-kappaB activation by inactivating its inhibitor IkappaB, different inflammation stimuli induce distinct IKK activity profiles, molecular mechanism, overview
Substrates and products: ATP + [GST-IkappaBalpha1-54 protein] -> ADP + [GST-IkappaBalpha1-54 phosphoprotein]; ATP + [IkappaB protein] -> ADP + [IkappaB phosphoprotein]
Cofactors: ATP
Activators (+): lipopolysaccharides stimulate cytokine-mediated IKK activity being positively feedback regulated; TNFalpha (induces IKK activity, activation is negatively feedback regulated)
Source tissue: MEF cell (embryonic fibroblast cell line)
Names used: IKK